Organism: Homo sapiens
Source: UniProt tissue, tissue

Members (2):
IKZF4, IKZF5

Category: Early megakaryocytic cells respectively